Reaction: 2-hydroxylamino-4,6-dinitrotoluene + Acceptor = a reduced two electron carrier + 2-methyl-1,5-dinitro-3-nitrosobenzene
Not balanced or not checked.
Compounds:
- 2-hydroxylamino-4,6-dinitrotoluene (MNXM2475; chebi:19644), C7H7N3O5, charge 0, SMILES CC1=C([N+](=O)[O-])C=C([N+](=O)[O-])C=C1NO
- Acceptor (MNXM8975; keggC:C00028)
- a reduced two electron carrier (MNXM36; metacycM:Donor-H2), H4*, charge 0, SMILES [H][*]([H])([H])[H]
- 2-methyl-1,5-dinitro-3-nitrosobenzene (MNXM9869; metacycM:CPD-10451), C7H5N3O5, charge 0, SMILES CC1=C(N=O)C=C([N+](=O)[O-])C=C1[N+](=O)[O-]

The same reaction in each source database:
- MetaCyc: 2-hydroxylamino-4,6-dinitrotoluene + an oxidized electron carrier <= 2-methyl-1,5-dinitro-3-nitrosobenzene + a reduced two electron carrier
- ModelSEED: 2-Hydroxylamino-4,6-dinitrotoluene + Acceptor = 2-NO-4,6-dinitrotoluene + Donor-H2

Names: 2-hydroxylamino-4,6-dinitrotoluene dehydrogenase
EC numbers: 1.7.99
Source identifiers: MetaCyc RXN-9742, ModelSEED rxn43749
MetaNetX MNXR122963
